MNXR105686: Y+LAT2 Utilized transport

Reaction: L-threonine [side 1] + Na(+) [side 2] + L-tryptophan [side 2] = L-threonine [side 2] + Na(+) [side 1] + L-tryptophan [side 1]
Mass and charge balanced. Transport between compartments.
Compounds:
- L-threonine (MNXM142; chebi:57926), C4H9NO3, charge 0, SMILES C[C@@H](O)[C@H]([NH3+])C(=O)[O-]
- Na(+) (MNXM27; chebi:29101), Na, charge 1, SMILES [Na+]
- L-tryptophan (MNXM741553; chebi:57912), C11H12N2O2, charge 0, SMILES [NH3+][C@@H](CC1=CNC2=C1C=CC=C2)C(=O)[O-]

The same reaction in each source database:
- BiGG r1759 (Y+LAT2 Utilized transport): Sodium [cytosol] + L-Tryptophan [cytosol] + L-Threonine [extracellular] = L-Threonine [cytosol] + Sodium [extracellular] + L-Tryptophan [extracellular]
- VMH r1759: Sodium [extracellular] + L-threonine [cytosol] + L-tryptophan [extracellular] => Sodium [cytosol] + L-threonine [extracellular] + L-tryptophan [cytosol]
